Pathway: phosphatidylethanolamine biosynthesis
Organism: Bordetella pertussis (strain Tohama I / ATCC BAA-589 / NCTC 13251)

Class: Phospholipid metabolism

Sub-pathway: phosphatidylethanolamine from CDP-diacylglycerol
Step 2 of 2: Phosphatidylserine decarboxylase proenzyme, gene psd (BP1294), UniProt Q7VYM4, EC 4.1.1.65
  a 1,2-diacyl-sn-glycero-3-phospho-L-serine + H(+) = a 1,2-diacyl-sn-glycero-3-phosphoethanolamine + CO2 [RHEA:20828]
  Cofactors: pyruvate
  Location: Cell membrane; Peripheral membrane protein
  Function: Catalyzes the formation of phosphatidylethanolamine (PtdEtn) from phosphatidylserine (PtdSer).
  Evidence for the pathway: by sequence model
